cis-41-C57oyl-ACP (cpd16933) in ModelSEED biochemistry

formula C68H131N2O9PRS, charge -1, mass 1183.0

Formed in:
- H2O + S-Adenosyl-L-methionine + cis-19-cis-41-C56oyl-ACP <=> S-Adenosyl-homocysteine + H+ + cis-41-C57oyl-ACP (rxn13482)
Consumed in:
- NAD + cis-41-C57oyl-ACP <=> NADH + H+ + 19-keto-cis-41-C57oyl-ACP (rxn13484)
- S-Adenosyl-L-methionine + cis-41-C57oyl-ACP <=> S-Adenosyl-homocysteine + H+ + cis-41-C58oyl-ACP (rxn13492)